mir430c-7 (ZFIN:ZDB-MIRNAG-090929-219)
Organism: Danio rerio
Type: Gene Ontology causal activity model

Annotated activities:
- dre-mir-430c-7 acts causally upstream of or within ventricular system development [PMID 20448148]